NUDT10, nudix (nucleoside diphosphate linked moiety X)-type motif 10 (Homo sapiens)
============================================================

Lipid-related gene in the LIPID MAPS Proteome Database (LMP003229). Gene ID 170685. UniProt Q8NFP7.

Synonyms: APS2; DIPP3a; hDIPP3alpha
Alternate names: diphosphoinositol polyphosphate phosphohydrolase 3-alpha; hAps2; DIPP3-alpha; DIPP-3-alpha; nudix motif 10; nucleoside diphosphate-linked moiety X motif 10; diadenosine hexaphosphate hydrolase (AMP-forming)', "diadenosine 5',5'''-P1,P6-hexaphosphate hydrolase 3-alpha;,diphosphoinositol polyphosphate phosphohydrolase type 3 alpha
Map Location: Xp11.23
EC Number: 3.6.1.52
Summary: NUDT10 belongs to a subgroup of phosphohydrolases that preferentially attack diphosphoinositol polyphosphates (Hidaka et al., 2002 [PubMed 12105228]).[supplied by OMIM, Mar 2008]
Biophysicochemical Properties: Kinetic parameters: KM=0.088 uM for PP-InsP5 {ECO
Catalytic Activity: Diphospho-myo-inositol polyphosphate + H(2)O = myo-inositol polyphosphate + phosphate.
Catalytic Activity: P(1),P(5)-bis(5'-adenosyl)pentaphosphate + H(2)O = adenosine 5'-tetraphosphate + AMP.
Catalytic Activity: P(1),P(6)-bis(5'-adenosyl)hexaphosphate + H(2)O = adenosine 5'-pentaphosphate + AMP.
Cofactor: Name=Mg(2+); Xref=ChEBI
Function: Cleaves a beta-phosphate from the diphosphate groups in PP-InsP5 (diphosphoinositol pentakisphosphate), suggesting that it may play a role in signal transduction. Also able to catalyze the hydrolysis of dinucleoside oligophosphates, with Ap6A and Ap5A being the preferred substrates. The major reaction products are ADP and p4a from Ap6A and ADP and ATP from Ap5A. Also able to hydrolyze 5-phosphoribose 1-diphosphate.
Similarity: Belongs to the Nudix hydrolase family. DIPP subfamily.
Similarity: Contains 1 nudix hydrolase domain.
Subcellular Location: Cytoplasm .
Tissue Specificity: Mainly expressed in testis and, at lower level in brain. According to PubMed:12121577, it is widely expressed.
Reactome pathways: Inositol phosphate metabolism; Metabolism; Synthesis of pyrophosphates in the cytosol
GO function: diphosphoinositol-polyphosphate diphosphatase activity (ISS); inositol-1,5-bisdiphosphate-2,3,4,6-tetrakisphosphate 1-diphosphatase activity (IEA); inositol-1,5-bisdiphosphate-2,3,4,6-tetrakisphosphate 5-diphosphatase activity (IEA); inositol-1-diphosphate-2,3,4,5,6-pentakisphosphate diphosphatase activity (IEA); inositol-3,5-bisdiphosphate-2,3,4,6-tetrakisphosphate 5-diphosphatase activity (IEA); inositol-3-diphosphate-1,2,4,5,6-pentakisphosphate diphosphatase activity (IEA); inositol-5-diphosphate-1,2,3,4,6-pentakisphosphate diphosphatase activity (IEA); inositol diphosphate tetrakisphosphate diphosphatase activity (IEA); metal ion binding (IEA)
GO process: inositol phosphate metabolic process (TAS); small molecule metabolic process (TAS)
GO component: cytosol (TAS)
Domains: NUDIX hydrolase domain; NUDIX hydrolase domain-like; NUDIX hydrolase, conserved site